Acarbose (JAN/USAN/INN)
KEGG drug D00216
Also called: Precose (TN)

## Properties
- Formula: C25H43NO18
- Exact mass: 645.2480
- Mol weight: 645.60
- Source: Actinoplanes

## Efficacy
- Antidiabetic, alpha-Glucosidase inhibitor

## Diseases
- Type 2 diabetes mellitus

## Targets
- GAA
- GANC
- MGAM
- AMY

## Pathways of the targets
- Galactose metabolism (hsa00052)
- Starch and sucrose metabolism (hsa00500)
- Pancreatic secretion (hsa04972)
- Carbohydrate digestion and absorption (hsa04973)

## Class
- Antidiabetic agent
- DG02044  Hypoglycemic agent
- DG01663  alpha-Glucosidase inhibitor

## Classification
- Anatomical Therapeutic Chemical (ATC) classification > A ALIMENTARY TRACT AND METABOLISM > A10 DRUGS USED IN DIABETES > A10B BLOOD GLUCOSE LOWERING DRUGS, EXCL. INSULINS > A10BF Alpha glucosidase inhibitors > A10BF01 Acarbose
- USP drug classification > Blood Glucose Regulators > Antidiabetic Agents > Glucose Control Agents, Other > Acarbose
- Therapeutic category of drugs in Japan > 3  Agents affecting metabolism > 39  Other agents affecting metabolism > 396  Antidiabetic agents > 3969  Others
- Drug groups > Antidiabetic agent > DG02044  Hypoglycemic agent > DG01663  alpha-Glucosidase inhibitor
- Drug classes > Antidiabetic agent > DG01663  alpha-Glucosidase inhibitor
- Drug classes > Antidiabetic agent > DG02044  Hypoglycemic agent
- Target-based classification of drugs > Enzymes > Hydrolases (EC3) > Glycosidases > AMY
- Target-based classification of drugs > Enzymes > Hydrolases (EC3) > Glycosidases > GAA
- Target-based classification of drugs > Enzymes > Hydrolases (EC3) > Glycosidases > GANC
- Target-based classification of drugs > Enzymes > Hydrolases (EC3) > Glycosidases > MGAM

## Comment
- Same as: C06802
- Therapeutic category: 3969
- ATC code: A10BF01
- Product: D00216<JP/US>

## Cross-references
- CAS: 56180-94-0
- PubChem: 7847283
- PDB-CCD: ACR[PDBj] QPS[PDBj]
- LigandBox: D00216
- NIKKAJI: J33.395F
